EC 1.1.1.95: phosphoglycerate dehydrogenase (BRENDA) (part 1 of 6)
Synonyms: 3-PGDH, 3-phosphoglycerate dehydrogenase, 3-phosphoglyceric acid dehydrogenase, 3PGDH, A10, alpha-phosphoglycerate dehydrogenase, ApPGDH, At1g17745, At3g19480, At4g34200, BvSHMTa, BvSHMTb, D-3-PG dehydrogenase, D-3-phosphoglycerate dehydrogenase, D-3-phosphoglycerate:NAD oxidoreductase, D-phosphoglycerate dehydrogenase, dehydrogenase, phosphoglycerate, EDA9, EhPGDH, glycerate 3-phosphate dehydrogenase, glycerate-1,3-phosphate dehydrogenase, MARPO_0030s0029, More, NAD-dependent D-3-phosphoglycerate dehydrogenase, PGDH, PGDH1, PGDH2, PGDH3, PGK, Phgdh, phosphoglycerate dehydrogenase, phosphoglycerate kinase, phosphoglycerate oxidoreductase, phosphoglyceric acid dehydrogenase, Rv2996c, serA, serA1, type 1 D-3-phosphoglycerate dehydrogenase, type III 3-phosphoglycerate dehydrogenase, type IIIK PGDH
BRENDA pathways: C4 and CAM-carbon fixation; alanine metabolism; citric acid cycle; glutamate and glutamine metabolism; methylaspartate cycle; serine metabolism
KEGG pathways: Biosynthesis of secondary metabolites; Carbon fixation in photosynthetic organisms; Cysteine and methionine metabolism; Glycine, serine and threonine metabolism; Glyoxylate and dicarboxylate metabolism; Methane metabolism; Microbial metabolism in diverse environments; Pyruvate metabolism
MetaCyc pathways: (S)-lactate fermentation to propanoate, acetate and hydrogen; C4 photosynthetic carbon assimilation cycle, NAD-ME type; L-cysteine biosynthesis IX (Trichomonas vaginalis); L-glutamate degradation V (via hydroxyglutarate); L-glutamate degradation XI (reductive Stickland reaction); L-serine biosynthesis I; TCA cycle I (prokaryotic); TCA cycle II (plants and fungi); TCA cycle III (animals); TCA cycle IV (2-oxoglutarate decarboxylase); TCA cycle V (2-oxoglutarate synthase); TCA cycle VIII (Chlamydia); anaerobic energy metabolism (invertebrates, cytosol); formaldehyde assimilation I (serine pathway); gluconeogenesis I; gluconeogenesis III; glyoxylate cycle; incomplete reductive TCA cycle; malate/L-aspartate shuttle pathway; methylaspartate cycle; mixed acid fermentation; pyruvate fermentation to propanoate I; reductive TCA cycle I; reductive TCA cycle II; superpathway of glyoxylate cycle and fatty acid degradation

Protein in Homo sapiens: studied in [Jun 2008, Fan 2015, Xu 2015b]; gene PHGDH [Furuya 2008]; PHGDH (O43175) (gene PHGDH) [Tabatabaie 2009]; PHGDH (O43175) [Du 2009, Rohde 2018, Grant 2018, Zhao 2020, Ravez 2017, Unterlass 2017, Spillier 2020]
Natural substrates and products in Homo sapiens: phosphonooxypyruvate + NADH + H+ -> ? [Tabatabaie 2009]; HOXA10 is required for enzyme regulation in the endometrium [Du 2009]; 2-oxoglutarate + NADH + H+ -> D-2-hydroxyglutarate + NAD+ [Fan 2015]; 3-phospho-D-glycerate + NAD+ -> 3-phosphonooxypyruvate + NADH + H+ [Fan 2015, Xu 2015b]; no activity with pyruvate [Fan 2015]; oxaloacetate + NADH + H+ -> malate + NAD+ [Fan 2015]; 3-phospho-D-glycerate + NAD+ <=> 3-phosphooxypyruvate + NADH + H+ [Rohde 2018, Zhao 2020, Ravez 2017, Unterlass 2017]; 3-phospho-D-glycerate + NAD+ -> 3-phosphooxypyruvate + NADH + H+ [Grant 2018]
Substrates and products in Homo sapiens: 3-phospho-D-glycerate + NAD+ <=> 3-phosphooxypyruvate + NADH + H+ [Grant 2018, Spillier 2020]; 3-phosphooxypyruvate + NADH + H+ <=> 3-phospho-D-glycerate + NAD+ [Grant 2018, Spillier 2020]; 3-phospho-D-glycerate + NAD+ <=> 3-phosphooxypyruvate + NADH + H+ (the enzyme has a 400fold higher affinity for NADH than NAD+) [Unterlass 2017]; 3-phosphooxypyruvate + acetylpyridine <=> 3-phospho-D-glycerate + ? [Unterlass 2017]; 3-phosphooxypyruvate + NADH + H+ <=> 3-phospho-D-glycerate + NAD+ (the enzyme has a 400fold higher affinity for NADH than NAD+) [Unterlass 2017]; 3-phosphooxypyruvate + pyridinealdehyde adenine dinucleotide <=> 3-phospho-D-glycerate + ? [Unterlass 2017]; 3-phosphooxypyruvate + thionicotinamide <=> 3-phospho-D-glycerate + ? [Unterlass 2017]
Cofactors in Homo sapiens: NADH [Tabatabaie 2009, Grant 2018, Unterlass 2017, Spillier 2020]; NAD+ [Fan 2015, Xu 2015b, Grant 2018, Ravez 2017, Unterlass 2017, Spillier 2020]
Inhibitors (-) in Homo sapiens: substrate inhibition at concentrations above 0.1 mM [Tabatabaie 2009]; HOAX expression downregulates the enzyme by 40% [Du 2009]; L-serine [Xu 2015b]; (3R)-N-(4,6-dimethylpyridin-2-yl)-3-methyl-4-[[4-(trifluoromethyl)phenyl]methyl]piperazine-1-carbothioamide [Rohde 2018]; (3R,5S)-N-(4,6-dimethylpyridin-2-yl)-3,5-dimethyl-4-[[4-(trifluoromethyl)phenyl]methyl]piperazine-1-carbothioamide [Rohde 2018]; (3S)-N-(4,6-dimethylpyridin-2-yl)-3-methyl-4-[[4-(trifluoromethyl)phenyl]methyl]piperazine-1-carbothioamide [Rohde 2018]; (4-methylpyridin-2-yl)[4-[3-(trifluoromethyl)phenyl]piperazin-1-yl]methanethione [Rohde 2018]; 2-(4-methylpyridin-2-yl)-1-[4-[3-(trifluoromethyl)phenyl]piperazin-1-yl]ethane-1-thione [Rohde 2018]; 3-phosphooxypyruvate (product inhibition) [Rohde 2018]; 4-benzyl-N-(4,6-dimethylpyridin-2-yl)piperazine-1-carbothioamide [Rohde 2018]; 4-[(2-chlorophenyl)methyl]-N-(4,6-dimethylpyridin-2-yl)piperazine-1-carbothioamide [Rohde 2018]; 4-[(3-chlorophenyl)methyl]-N-(4,6-dimethylpyridin-2-yl)piperazine-1-carbothioamide [Rohde 2018]; 4-[(4,6-dimethylpyridin-2-yl)carbamothioyl]-1-[[4-(trifluoromethyl)phenyl]methyl]piperazine-2-carboxylic acid [Rohde 2018]; 4-[(4-bromophenyl)methyl]-N-(4,6-dimethylpyridin-2-yl)piperazine-1-carbothioamide [Rohde 2018]; 4-[3-(trifluoromethyl)phenyl]-N-[4-(trifluoromethyl)pyridin-2-yl]piperazine-1-carbothioamide [Rohde 2018]; methyl 2-([4-[3-(trifluoromethyl)phenyl]piperazine-1-carbothioyl]amino)pyridine-4-carboxylate [Rohde 2018]; N'-(4,6-dimethylpyridin-2-yl)-N-methyl-N-[2-(methyl[[4-(trifluoromethyl)phenyl]methyl]amino)ethyl]thiourea [Rohde 2018]; N-(3-methylphenyl)-4-[3-(trifluoromethyl)phenyl]piperazine-1-carbothioamide [Rohde 2018]; N-(4,6-dimethylpyridin-2-yl)(oxo)[4-(trifluoromethyl)phenyl]ethanethioamide [Rohde 2018]; N-(4,6-dimethylpyridin-2-yl)-3-(hydroxymethyl)-4-[[4-(trifluoromethyl)phenyl]methyl]piperazine-1-carbothioamide [Rohde 2018]; N-(4,6-dimethylpyridin-2-yl)-3-([[4-(trifluoromethyl)phenyl]methyl]amino)piperidine-1-carbothioamide [Rohde 2018]; N-(4,6-dimethylpyridin-2-yl)-3-methyl-4-[[4-(trifluoromethyl)phenyl]methyl]piperazine-1-carbothioamide [Rohde 2018]; N-(4,6-dimethylpyridin-2-yl)-3-phenyl-4-[[4-(trifluoromethyl)phenyl]methyl]piperazine-1-carbothioamide [Rohde 2018]; N-(4,6-dimethylpyridin-2-yl)-3-[3-(trifluoromethyl)anilino]piperidine-1-carbothioamide [Rohde 2018]; N-(4,6-dimethylpyridin-2-yl)-3-[4-(trifluoromethyl)anilino]piperidine-1-carbothioamide [Rohde 2018]; N-(4,6-dimethylpyridin-2-yl)-4-(2-methoxyphenyl)piperazine-1-carbothioamide [Rohde 2018]
Inhibitors (-) in Homo sapiens: N-(4,6-dimethylpyridin-2-yl)-4-(3-methoxyphenyl)piperazine-1-carbothioamide [Rohde 2018]; N-(4,6-dimethylpyridin-2-yl)-4-(4-methoxyphenyl)piperazine-1-carbothioamide [Rohde 2018]; N-(4,6-dimethylpyridin-2-yl)-4-(pyridin-2-yl)piperazine-1-carbothioamide [Rohde 2018]; N-(4,6-dimethylpyridin-2-yl)-4-(pyridin-3-yl)piperazine-1-carbothioamide [Rohde 2018]; N-(4,6-dimethylpyridin-2-yl)-4-(pyridin-4-yl)piperazine-1-carbothioamide [Rohde 2018]; N-(4,6-dimethylpyridin-2-yl)-4-[(2-fluorophenyl)methyl]piperazine-1-carbothioamide [Rohde 2018]; N-(4,6-dimethylpyridin-2-yl)-4-[(2-methylphenyl)methyl]piperazine-1-carbothioamide [Rohde 2018]; N-(4,6-dimethylpyridin-2-yl)-4-[(3-fluorophenyl)methyl]piperazine-1-carbothioamide [Rohde 2018]; N-(4,6-dimethylpyridin-2-yl)-4-[(3-methylphenyl)methyl]piperazine-1-carbothioamide [Rohde 2018]; N-(4,6-dimethylpyridin-2-yl)-4-[(4-fluorophenyl)methyl]piperazine-1-carbothioamide [Rohde 2018]; N-(4,6-dimethylpyridin-2-yl)-4-[(4-methylphenyl)methyl]piperazine-1-carbothioamide [Rohde 2018]; N-(4,6-dimethylpyridin-2-yl)-4-[(pyridin-2-yl)methyl]piperazine-1-carbothioamide [Rohde 2018]; N-(4,6-dimethylpyridin-2-yl)-4-[(pyridin-3-yl)methyl]piperazine-1-carbothioamide [Rohde 2018]; N-(4,6-dimethylpyridin-2-yl)-4-[(pyridin-4-yl)methyl]piperazine-1-carbothioamide [Rohde 2018]; N-(4,6-dimethylpyridin-2-yl)-4-[2-(trifluoromethyl)phenyl]piperazine-1-carbothioamide [Rohde 2018]; N-(4,6-dimethylpyridin-2-yl)-4-[2-[4-(trifluoromethyl)phenyl]ethyl]piperazine-1-carbothioamide [Rohde 2018]; N-(4,6-dimethylpyridin-2-yl)-4-[3-(trifluoromethyl)anilino][1,4'-bipiperidine]-1'-carbothioamide [Rohde 2018]; N-(4,6-dimethylpyridin-2-yl)-4-[3-(trifluoromethyl)benzoyl]piperazine-1-carbothioamide [Rohde 2018]; N-(4,6-dimethylpyridin-2-yl)-4-[3-(trifluoromethyl)phenyl]piperazine-1-carbothioamide [Rohde 2018]; N-(4,6-dimethylpyridin-2-yl)-4-[4-(trifluoromethyl)anilino][1,4'-bipiperidine]-1'-carbothioamide [Rohde 2018]; N-(4,6-dimethylpyridin-2-yl)-4-[4-(trifluoromethyl)benzoyl]piperazine-1-carbothioamide [Rohde 2018]; N-(4,6-dimethylpyridin-2-yl)-4-[4-(trifluoromethyl)phenyl]piperazine-1-carbothioamide [Rohde 2018]; N-(4,6-dimethylpyridin-2-yl)-4-[5-(trifluoromethyl)pyridin-2-yl]piperazine-1-carbothioamide [Rohde 2018]; N-(4,6-dimethylpyridin-2-yl)-4-[6-(trifluoromethyl)pyridin-2-yl]piperazine-1-carbothioamide [Rohde 2018]; N-(4,6-dimethylpyridin-2-yl)-4-[[2-(trifluoromethyl)phenyl]methyl]piperazine-1-carbothioamide [Rohde 2018]; N-(4,6-dimethylpyridin-2-yl)-4-[[3-(trifluoromethyl)phenyl]methyl]piperazine-1-carbothioamide [Rohde 2018]
Inhibitors (-) in Homo sapiens: N-(4,6-dimethylpyridin-2-yl)-4-[[4-(trifluoromethoxy)phenyl]methyl]piperazine-1-carbothioamide [Rohde 2018]; N-(4,6-dimethylpyridin-2-yl)-4-[[4-(trifluoromethyl)phenyl]methyl]-1,4-diazepane-1-carbothioamide [Rohde 2018]; N-(4,6-dimethylpyridin-2-yl)-4-[[4-(trifluoromethyl)phenyl]methyl]piperazine-1-carbothioamide [Rohde 2018]; N-(4,6-dimethylpyridin-2-yl)-5-[[4-(trifluoromethyl)phenyl]methyl]hexahydropyrrolo[3,4-c]pyrrole-2(1H)-carbothioamide [Rohde 2018]; N-(4,6-dimethylpyridin-2-yl)-N'-[2-(methyl[[4-(trifluoromethyl)phenyl]methyl]amino)ethyl]thiourea [Rohde 2018]; N-(4,6-dimethylpyridin-2-yl)-N'-[2-([[4-(trifluoromethyl)phenyl]methyl]amino)ethyl]thiourea [Rohde 2018]; N-(4,6-dimethylpyridin-2-yl)[4-(trifluoromethyl)phenyl]ethanethioamide [Rohde 2018]; N-(4-methylpyridin-2-yl)-4-[3-(trifluoromethyl)phenyl]piperazine-1-carbothioamide [Rohde 2018]; N-(4-methylpyridin-2-yl)-4-[3-(trifluoromethyl)phenyl]piperazine-1-carboxamide [Rohde 2018]; N-(4-methylpyridin-2-yl)-4-[3-(trifluoromethyl)phenyl]piperazine-1-carboximidamide [Rohde 2018]; N-(4-methylquinolin-2-yl)-4-[3-(trifluoromethyl)phenyl]piperazine-1-carbothioamide [Rohde 2018]; N-(pyridin-2-yl)-4-[3-(trifluoromethyl)phenyl]piperazine-1-carbothioamide [Rohde 2018]; N-(pyridin-3-yl)-4-[3-(trifluoromethyl)phenyl]piperazine-1-carbothioamide [Rohde 2018]; N-(pyridin-4-yl)-4-[3-(trifluoromethyl)phenyl]piperazine-1-carbothioamide [Rohde 2018]; N-(quinolin-2-yl)-4-[3-(trifluoromethyl)phenyl]piperazine-1-carbothioamide [Rohde 2018]; N-methyl-N-(4-methylpyridin-2-yl)-4-[3-(trifluoromethyl)phenyl]piperazine-1-carbothioamide [Rohde 2018]; N-[(pyridin-2-yl)methyl]-4-[3-(trifluoromethyl)phenyl]piperazine-1-carbothioamide [Rohde 2018]; N-[1'-[(4,6-dimethylpyridin-2-yl)carbamothioyl][1,4'-bipiperidin]-4-yl]-3-(trifluoromethyl)benzamide [Rohde 2018]; N-[1-[(4,6-dimethylpyridin-2-yl)carbamothioyl]piperidin-3-yl]-4-(trifluoromethyl)benzamide [Rohde 2018]; [4-[(4,6-dimethylpyridin-2-yl)carbamothioyl]piperazin-1-yl]methyl 2-methoxybenzoate [Rohde 2018]; [4-[(4,6-dimethylpyridin-2-yl)carbamothioyl]piperazin-1-yl]methyl 3-methoxybenzoate [Rohde 2018]; [4-[(4,6-dimethylpyridin-2-yl)carbamothioyl]piperazin-1-yl]methyl 4-methoxybenzoate [Rohde 2018]; 3-phosphooxypyruvate (significant substrate inhibition) [Grant 2018]; 2-chloro-4-(5-[(Z)-[2-(ethylcarbamothioyl)hydrazinylidene]methyl]furan-3-yl)benzoic acid (i.e. PKUMDL-WQ-2101, specifically binds to the enzyme (PHGDH) in PHGDH-amplified breast cancer cells with EC50 values less than 0.010 mM in serine-replete media. Mainly inhibits PHGDH activity by forming hydrogen-bond networks with R134, K57, and T59 of site I and T59, T56, and K57 of site II, respectively) [Zhao 2020]
Inhibitors (-) in Homo sapiens: 3-[(E)-(5-cyano-2-hydroxy-4-methyl-6-oxo-1,6-dihydropyridin-3-yl)diazenyl]benzoic acid (i.e. PKUMDL-WQ-2201, specifically binds to the enzyme (PHGDH) in PHGDH-amplified breast cancer cells with EC50 values less than 0.010 mM in serine-replete media. Mainly inhibits PHGDH activity by forming hydrogen-bond networks with R134, K57, and T59 of site I and T59, T56, and K57 of site II, respectively) [Zhao 2020]; 5-[(2-furanylcarbonyl)amino]-3-methyl-4-thiocyanato-2-thiophenecarboxylic acid ethyl ester (i.e. CBR-5884, covalent inhibitor that binds to a Cys in the non-active site and disrupts its oligomeric state. CBR-5884 inhibits the growth of cells by 35% to 60% in serine-abundant media, and by 80% to 90% in serine-depleted media at 0.030 mM) [Zhao 2020]; azacoccone E (non-competitive inhibitor in a time-dependent manner) [Zhao 2020]; BI-4916 [Zhao 2020]; ixocarpalactone A (non-competitive inhibitor relative to the substrate of NAD coenzyme) [Zhao 2020]; N-(4,6-dimethylpyridin-2-yl)-4-(4-(trifluoromethyl)benzyl)piperazine-1-carbothioamide (i.e. NCT-503, non-competitive inhibitor in regards to substrates and cofactors, closely binds to the active site) [Zhao 2020]; (2,3-dihydro-1H-benzotriazol-1-yl)(4-phenylpiperazin-1-yl)methanone (0.1 mM, 37% inhibition) [Ravez 2017]; (3,4-dichlorophenyl)(morpholin-4-yl)methanethione (0.1 mM, 96% inhibition) [Ravez 2017]; 1-(2-bromophenyl)-2-(morpholin-4-yl)-2-sulfanylideneethan-1-one [Ravez 2017]; 1-(2-chlorophenyl)-1H-pyrrole-2,5-dione (0.1 mM, 78% inhibition) [Ravez 2017]; 1-(4-bromophenyl)-2-(morpholin-4-yl)-2-sulfanylideneethan-1-one [Ravez 2017]; 1-(4-chlorophenyl)-2-(morpholin-4-yl)-2-sulfanylideneethan-1-one [Ravez 2017]; 1-(4-fluorophenyl)-2-(morpholin-4-yl)-2-sulfanylideneethan-1-one [Ravez 2017]; 1-(4-iodophenyl)-2-(morpholin-4-yl)-2-sulfanylideneethan-1-one [Ravez 2017]; 1-(4-methoxybenzene-1-sulfonyl)piperazine (0.1 mM, 35% inhibition) [Ravez 2017]; 2-(morpholin-4-yl)-1-(3-nitrophenyl)-2-sulfanylideneethan-1-one [Ravez 2017]; 2-(morpholin-4-yl)-1-(4-nitrophenyl)-2-sulfanylideneethan-1-one [Ravez 2017]; 2-(morpholin-4-yl)-1-phenyl-2-sulfanylideneethan-1-one [Ravez 2017]; 2-phenylmorpholine (0.1 mM, 61% inhibition) [Ravez 2017]; 3-pentyl-5,5-diphenylimidazolidine-2,4-dione (0.1 mM, 25% inhibition) [Ravez 2017]; 4,5,6,7-tetrahydro-1,3-benzothiazol-2-amine (0.1 mM, 46% inhibition) [Ravez 2017]; 4-benzyl-N-[3,5-bis(trifluoromethyl)phenyl]piperazine-1-carbothioamide (0.1 mM, 80% inhibition) [Ravez 2017]
Inhibitors (-) in Homo sapiens: 4-chloro-N-(2-nitrophenyl)benzamide (0.1 mM, 59% inhibition) [Ravez 2017]; 4-[(1S)-1-[(5-chloro-6-[2-[(2-hydroxyethyl)amino]-2-oxoethoxy]-1H-indole-2-carbonyl)amino]-2-hydroxyethyl]benzoic acid (competitive, i.e. SPR Kd) [Ravez 2017]; cyclohexa-2,5-diene-1,4-dione (0.1 mM, 100% inhibition) [Ravez 2017]; ethyl 5-[(furan-2-carbonyl)amino]-3-methyl-4-(nitrilo-lambda4-sulfanyl)thiophene-2-carboxylate (noncompetitive, i.e. CBR-5884) [Ravez 2017]; N-(4,6-dimethylpyridin-2-yl)-4-[[4-(trifluoromethyl)phenyl]methyl]piperazine-1-carbothioamide (noncompetitive, i.e. NCT-503) [Ravez 2017]; N-(4,6-dimethylpyrimidin-2-yl)-4-nitrobenzamide (0.1 mM, 13% inhibition) [Ravez 2017]; N-(diphenylmethyl)-4-nitrobenzamide (0.1 mM, 54% inhibition) [Ravez 2017]; N-cyclohexyl-N'-phenylthiourea (0.1 mM, 28% inhibition) [Ravez 2017]; naphthalene-1,4-dione (0.1 mM, 95% inhibition) [Ravez 2017]; phenyl cyclohexylcarbamodithioate (0.1 mM, 51% inhibition) [Ravez 2017]; adenosine 5'-diphosphoribose (0.12 mM, 50% inhibition. NAD+ competitive inhibitor) [Unterlass 2017]; 1-(2,4-dichlorophenyl)-2-morpholino-2-thioxoethan-1-one [Spillier 2020]; 1-(4-chlorophenyl)-2-morpholino-2-thioxoethan-1-one [Spillier 2020]; 2-(4-methylpiperidin-1-yl)-1-phenyl-2-thioxoethan-1-one [Spillier 2020]; 2-morpholino-1-phenyl-2-thioxoethan-1-one [Spillier 2020]; morpholino(phenyl)methanethione [Spillier 2020]; N-morpholinobenzenesulfonamide [Spillier 2020]
Ki in Homo sapiens: 0.057 mM for L-serine (in 200 mM KPO4 buffer, pH 7.0, temperature not specified in the publication) [Xu 2015b]; 0.063 mM for L-serine (in 50 mM MOPS buffer, pH 7.0, temperature not specified in the publication) [Xu 2015b]
IC50 in Homo sapiens: 0.0025 mM for N-(4,6-dimethylpyridin-2-yl)-4-[[4-(trifluoromethyl)phenyl]methyl]piperazine-1-carbothioamide (pH 8.0, 22°C) [Rohde 2018]; 0.0037 mM for N-(4,6-dimethylpyridin-2-yl)-4-[5-(trifluoromethyl)pyridin-2-yl]piperazine-1-carbothioamide (pH 8.0, 22°C) [Rohde 2018]; 0.0043 mM for N-(4,6-dimethylpyridin-2-yl)-4-[4-(trifluoromethyl)phenyl]piperazine-1-carbothioamide (pH 8.0, 22°C) [Rohde 2018]; 0.0053 mM for N-(4,6-dimethylpyridin-2-yl)-4-[[3-(trifluoromethyl)phenyl]methyl]piperazine-1-carbothioamide (pH 8.0, 22°C) [Rohde 2018]; 0.0057 mM for N-(4,6-dimethylpyridin-2-yl)-3-[4-(trifluoromethyl)anilino]piperidine-1-carbothioamide (pH 8.0, 22°C) [Rohde 2018]; 0.0058 mM for N-(4,6-dimethylpyridin-2-yl)-3-(hydroxymethyl)-4-[[4-(trifluoromethyl)phenyl]methyl]piperazine-1-carbothioamide (pH 8.0, 22°C) [Rohde 2018]; 0.0063 mM for N-(4,6-dimethylpyridin-2-yl)-4-[3-(trifluoromethyl)phenyl]piperazine-1-carbothioamide (pH 8.0, 22°C) [Rohde 2018]; 0.0063 mM for N-(4,6-dimethylpyridin-2-yl)-4-[[2-(trifluoromethyl)phenyl]methyl]piperazine-1-carbothioamide (pH 8.0, 22°C) [Rohde 2018]; 0.0064 mM for 4-[3-(trifluoromethyl)phenyl]-N-[4-(trifluoromethyl)pyridin-2-yl]piperazine-1-carbothioamide (pH 8.0, 22°C) [Rohde 2018]; 0.0065 mM for N-(4,6-dimethylpyridin-2-yl)-4-[3-(trifluoromethyl)anilino][1,4'-bipiperidine]-1'-carbothioamide (pH 8.0, 22°C) [Rohde 2018]; 0.0069 mM for N-(pyridin-2-yl)-4-[3-(trifluoromethyl)phenyl]piperazine-1-carbothioamide (pH 8.0, 22°C) [Rohde 2018]; 0.0072 mM for N-(4,6-dimethylpyridin-2-yl)-3-[3-(trifluoromethyl)anilino]piperidine-1-carbothioamide (pH 8.0, 22°C) [Rohde 2018]; 0.0073 mM for N'-(4,6-dimethylpyridin-2-yl)-N-methyl-N-[2-(methyl[[4-(trifluoromethyl)phenyl]methyl]amino)ethyl]thiourea (pH 8.0, 22°C) [Rohde 2018]; 0.0073 mM for N-(4,6-dimethylpyridin-2-yl)-4-[[4-(trifluoromethyl)phenyl]methyl]-1,4-diazepane-1-carbothioamide (pH 8.0, 22°C) [Rohde 2018]; 0.0077 mM for N-(4,6-dimethylpyridin-2-yl)-4-[4-(trifluoromethyl)anilino][1,4'-bipiperidine]-1'-carbothioamide (pH 8.0, 22°C) [Rohde 2018]; 0.008 mM for N-(4,6-dimethylpyridin-2-yl)-4-[[4-(trifluoromethyl)phenyl]methyl]-1,4-diazepane-1-carbothioamide (pH 8.0, 22°C) [Rohde 2018]; 0.0083 mM for N-(4,6-dimethylpyridin-2-yl)-3-methyl-4-[[4-(trifluoromethyl)phenyl]methyl]piperazine-1-carbothioamide (pH 8.0, 22°C) [Rohde 2018]; 0.0087 mM for N-(4,6-dimethylpyridin-2-yl)-4-[2-(trifluoromethyl)phenyl]piperazine-1-carbothioamide (pH 8.0, 22°C) [Rohde 2018]; 0.0087 mM for N-[1-[(4,6-dimethylpyridin-2-yl)carbamothioyl]piperidin-3-yl]-4-(trifluoromethyl)benzamide (pH 8.0, 22°C) [Rohde 2018]
IC50 in Homo sapiens: 0.0089 mM for N-(pyridin-3-yl)-4-[3-(trifluoromethyl)phenyl]piperazine-1-carbothioamide (pH 8.0, 22°C) [Rohde 2018]; 0.0092 mM for N-(4,6-dimethylpyridin-2-yl)-4-[(2-methylphenyl)methyl]piperazine-1-carbothioamide (pH 8.0, 22°C) [Rohde 2018]; 0.0097 mM for N-(4,6-dimethylpyridin-2-yl)-N'-[2-([[4-(trifluoromethyl)phenyl]methyl]amino)ethyl]thiourea (pH 8.0, 22°C) [Rohde 2018]; 0.0099 mM for (3S)-N-(4,6-dimethylpyridin-2-yl)-3-methyl-4-[[4-(trifluoromethyl)phenyl]methyl]piperazine-1-carbothioamide (pH 8.0, 22°C) [Rohde 2018]; 0.01 mM for N-(4,6-dimethylpyridin-2-yl)(oxo)[4-(trifluoromethyl)phenyl]ethanethioamide (pH 8.0, 22°C) [Rohde 2018]; 0.01 mM for N-(4,6-dimethylpyridin-2-yl)-3-[4-(trifluoromethyl)anilino]piperidine-1-carbothioamide (pH 8.0, 22°C) [Rohde 2018]; 0.01 mM for N-(quinolin-2-yl)-4-[3-(trifluoromethyl)phenyl]piperazine-1-carbothioamide (pH 8.0, 22°C) [Rohde 2018]; 0.011 mM for 4-[(3-chlorophenyl)methyl]-N-(4,6-dimethylpyridin-2-yl)piperazine-1-carbothioamide (pH 8.0, 22°C) [Rohde 2018]; 0.011 mM for N-(4,6-dimethylpyridin-2-yl)-4-[6-(trifluoromethyl)pyridin-2-yl]piperazine-1-carbothioamide (pH 8.0, 22°C) [Rohde 2018]; 0.011 mM for N-(4,6-dimethylpyridin-2-yl)-4-[[4-(trifluoromethoxy)phenyl]methyl]piperazine-1-carbothioamide (pH 8.0, 22°C) [Rohde 2018]; 0.011 mM for N-[1'-[(4,6-dimethylpyridin-2-yl)carbamothioyl][1,4'-bipiperidin]-4-yl]-3-(trifluoromethyl)benzamide (pH 8.0, 22°C) [Rohde 2018]; 0.012 mM for (3R)-N-(4,6-dimethylpyridin-2-yl)-3-methyl-4-[[4-(trifluoromethyl)phenyl]methyl]piperazine-1-carbothioamide (pH 8.0, 22°C) [Rohde 2018]; 0.012 mM for N-(4,6-dimethylpyridin-2-yl)-3-([[4-(trifluoromethyl)phenyl]methyl]amino)piperidine-1-carbothioamide (pH 8.0, 22°C) [Rohde 2018]; 0.013 mM for methyl 2-([4-[3-(trifluoromethyl)phenyl]piperazine-1-carbothioyl]amino)pyridine-4-carboxylate (pH 8.0, 22°C) [Rohde 2018]; 0.014 mM for N-(4,6-dimethylpyridin-2-yl)-4-(3-methoxyphenyl)piperazine-1-carbothioamide (pH 8.0, 22°C) [Rohde 2018]; 0.014 mM for N-(pyridin-4-yl)-4-[3-(trifluoromethyl)phenyl]piperazine-1-carbothioamide (pH 8.0, 22°C) [Rohde 2018]; 0.015 mM for N-(4,6-dimethylpyridin-2-yl)-4-[(4-methylphenyl)methyl]piperazine-1-carbothioamide (pH 8.0, 22°C) [Rohde 2018]; 0.015 mM for N-(4,6-dimethylpyridin-2-yl)[4-(trifluoromethyl)phenyl]ethanethioamide (pH 8.0, 22°C) [Rohde 2018]; 0.0153 mM for N-(4-methylpyridin-2-yl)-4-[3-(trifluoromethyl)phenyl]piperazine-1-carbothioamide (pH 8.0, 22°C) [Rohde 2018]; 0.016 mM for N-(4,6-dimethylpyridin-2-yl)-4-(4-methoxyphenyl)piperazine-1-carbothioamide (pH 8.0, 22°C) [Rohde 2018]
IC50 in Homo sapiens: 0.016 mM for N-(4,6-dimethylpyridin-2-yl)-5-[[4-(trifluoromethyl)phenyl]methyl]hexahydropyrrolo[3,4-c]pyrrole-2(1H)-carbothioamide (pH 8.0, 22°C) [Rohde 2018]; 0.017 mM for 4-[(4-bromophenyl)methyl]-N-(4,6-dimethylpyridin-2-yl)piperazine-1-carbothioamide (pH 8.0, 22°C) [Rohde 2018]; 0.017 mM for N-(4,6-dimethylpyridin-2-yl)-4-[(4-methylphenyl)methyl]piperazine-1-carbothioamide (pH 8.0, 22°C) [Rohde 2018]; 0.019 mM for N-(4,6-dimethylpyridin-2-yl)-4-[4-(trifluoromethyl)benzoyl]piperazine-1-carbothioamide (pH 8.0, 22°C) [Rohde 2018]; 0.02 mM for 4-[(2-chlorophenyl)methyl]-N-(4,6-dimethylpyridin-2-yl)piperazine-1-carbothioamide (pH 8.0, 22°C) [Rohde 2018]; 0.02 mM for N-(4,6-dimethylpyridin-2-yl)-4-[(3-methylphenyl)methyl]piperazine-1-carbothioamide (pH 8.0, 22°C) [Rohde 2018]; 0.021 mM for N-(4,6-dimethylpyridin-2-yl)-N'-[2-(methyl[[4-(trifluoromethyl)phenyl]methyl]amino)ethyl]thiourea (pH 8.0, 22°C) [Rohde 2018]; 0.021 mM for N-(4-methylquinolin-2-yl)-4-[3-(trifluoromethyl)phenyl]piperazine-1-carbothioamide (pH 8.0, 22°C) [Rohde 2018]; 0.021 mM for N-[(pyridin-2-yl)methyl]-4-[3-(trifluoromethyl)phenyl]piperazine-1-carbothioamide (pH 8.0, 22°C) [Rohde 2018]; 0.022 mM for N-(4,6-dimethylpyridin-2-yl)-4-[3-(trifluoromethyl)benzoyl]piperazine-1-carbothioamide (pH 8.0, 22°C) [Rohde 2018]; 0.023 mM for N-(4,6-dimethylpyridin-2-yl)-4-[2-[4-(trifluoromethyl)phenyl]ethyl]piperazine-1-carbothioamide (pH 8.0, 22°C) [Rohde 2018]; 0.024 mM for N-(4,6-dimethylpyridin-2-yl)-4-(2-methoxyphenyl)piperazine-1-carbothioamide (pH 8.0, 22°C) [Rohde 2018]; 0.026 mM for [4-[(4,6-dimethylpyridin-2-yl)carbamothioyl]piperazin-1-yl]methyl 4-methoxybenzoate (pH 8.0, 22°C) [Rohde 2018]; 0.03 mM for [4-[(4,6-dimethylpyridin-2-yl)carbamothioyl]piperazin-1-yl]methyl 3-methoxybenzoate (pH 8.0, 22°C) [Rohde 2018]; 0.031 mM for N-(4,6-dimethylpyridin-2-yl)-3-phenyl-4-[[4-(trifluoromethyl)phenyl]methyl]piperazine-1-carbothioamide (pH 8.0, 22°C) [Rohde 2018]; 0.033 mM for 4-[(4,6-dimethylpyridin-2-yl)carbamothioyl]-1-[[4-(trifluoromethyl)phenyl]methyl]piperazine-2-carboxylic acid (pH 8.0, 22°C) [Rohde 2018]; 0.037 mM for 4-[3-(trifluoromethyl)phenyl]-N-[4-(trifluoromethyl)pyridin-2-yl]piperazine-1-carbothioamide (pH 8.0, 22°C) [Rohde 2018]; 0.037 mM for N-(4,6-dimethylpyridin-2-yl)-4-(pyridin-2-yl)piperazine-1-carbothioamide (pH 8.0, 22°C) [Rohde 2018]; 0.038 mM for N-(4,6-dimethylpyridin-2-yl)-4-[(4-fluorophenyl)methyl]piperazine-1-carbothioamide (pH 8.0, 22°C) [Rohde 2018]
IC50 in Homo sapiens: 0.039 mM for N-(4,6-dimethylpyridin-2-yl)-4-[(3-fluorophenyl)methyl]piperazine-1-carbothioamide (pH 8.0, 22°C) [Rohde 2018]; 0.04 mM for 4-benzyl-N-(4,6-dimethylpyridin-2-yl)piperazine-1-carbothioamide (pH 8.0, 22°C) [Rohde 2018]; 0.041 mM for N-(4,6-dimethylpyridin-2-yl)-4-[(2-fluorophenyl)methyl]piperazine-1-carbothioamide (pH 8.0, 22°C) [Rohde 2018]; 0.05 mM for N-(4,6-dimethylpyridin-2-yl)-4-(pyridin-3-yl)piperazine-1-carbothioamide (pH 8.0, 22°C) [Rohde 2018]; 0.05 mM for N-(4,6-dimethylpyridin-2-yl)-4-[(pyridin-2-yl)methyl]piperazine-1-carbothioamide (pH 8.0, 22°C) [Rohde 2018]; 0.059 mM for N-(4,6-dimethylpyridin-2-yl)-4-[(pyridin-4-yl)methyl]piperazine-1-carbothioamide (pH 8.0, 22°C) [Rohde 2018]; 0.00166 mM for ixocarpalactone A (pH and temperature not specified in the publication) [Zhao 2020]; 0.0025 mM for N-(4,6-dimethylpyridin-2-yl)-4-(4-(trifluoromethyl)benzyl)piperazine-1-carbothioamide (pH and temperature not specified in the publication) [Zhao 2020]; 0.0098 mM for azacoccone E (pH and temperature not specified in the publication) [Zhao 2020]; 0.033 mM for 5-[(2-furanylcarbonyl)amino]-3-methyl-4-thiocyanato-2-thiophenecarboxylic acid ethyl ester (pH and temperature not specified in the publication) [Zhao 2020]; 0.00987 mM for 1-(4-chlorophenyl)-2-(morpholin-4-yl)-2-sulfanylideneethan-1-one (pH 8.8, 25°C) [Ravez 2017]; 0.016 mM for (3,4-dichlorophenyl)(morpholin-4-yl)methanethione (pH 8.8, 25°C) [Ravez 2017]; 0.0309 mM for 2-(morpholin-4-yl)-1-phenyl-2-sulfanylideneethan-1-one (pH 8.8, 25°C) [Ravez 2017]; 0.0351 mM for 2-(morpholin-4-yl)-1-(4-nitrophenyl)-2-sulfanylideneethan-1-one (pH 8.8, 25°C) [Ravez 2017]; 0.0689 mM for 1-(4-fluorophenyl)-2-(morpholin-4-yl)-2-sulfanylideneethan-1-one (pH 8.8, 25°C) [Ravez 2017]; 0.0752 mM for 4-chloro-N-(2-nitrophenyl)benzamide (pH 8.8, 25°C) [Ravez 2017]; 0.0881 mM for 2-(morpholin-4-yl)-1-(3-nitrophenyl)-2-sulfanylideneethan-1-one (pH 8.8, 25°C) [Ravez 2017]; 0.1307 mM for 1-(4-bromophenyl)-2-(morpholin-4-yl)-2-sulfanylideneethan-1-one (pH 8.8, 25°C) [Ravez 2017]; 0.1607 mM for 1-(2-bromophenyl)-2-(morpholin-4-yl)-2-sulfanylideneethan-1-one (pH 8.8, 25°C) [Ravez 2017]; 0.1777 mM for 1-(4-iodophenyl)-2-(morpholin-4-yl)-2-sulfanylideneethan-1-one (pH 8.8, 25°C) [Ravez 2017]; 0.0203 mM for 1-(4-chlorophenyl)-2-morpholino-2-thioxoethan-1-one (pH 8.5, temperature not specified in the publication) [Spillier 2020]; 0.077 mM for 1-(2,4-dichlorophenyl)-2-morpholino-2-thioxoethan-1-one (pH 8.5, temperature not specified in the publication) [Spillier 2020]
IC50 in Homo sapiens: 0.0851 mM for 2-(4-methylpiperidin-1-yl)-1-phenyl-2-thioxoethan-1-one (pH 8.5, temperature not specified in the publication) [Spillier 2020]; 0.0921 mM for N-morpholinobenzenesulfonamide (pH 8.5, temperature not specified in the publication) [Spillier 2020]; 0.106 mM for morpholino(phenyl)methanethione (pH 8.5, temperature not specified in the publication) [Spillier 2020]; 0.111 mM for 2-morpholino-1-phenyl-2-thioxoethan-1-one (pH 8.5, temperature not specified in the publication) [Spillier 2020]
KM in Homo sapiens: kinetics, overview [Tabatabaie 2009]; 0.015-0.02 mM for 3-phosphohydroxypyruvate (pH 7.1, 25°C, wild-type enzyme from fibroblasts) [Tabatabaie 2009]; 0.0216 mM for 3-phosphohydroxypyruvate (pH 7.1, 25°C, recombinant FLAG-tagged wild-type enzyme from HEK-293 cells) [Tabatabaie 2009]; 0.004 mM for NADH (with 2-oxoglutarate as cosubstrate, at pH 7.6 and 37°C) [Fan 2015]; 0.004 mM for NADH (with oxaloacetate as cosubstrate, at pH 7.6 and 37°C) [Fan 2015]; 0.022 mM for NAD+ (with 3-phospho-D-glycerate as cosubstrate, at pH 7.6 and 37°C) [Fan 2015]; 0.26 mM for 3-phospho-D-glycerate (at pH 7.6 and 37°C) [Fan 2015]; 6.5 mM for oxaloacetate (at pH 7.6 and 37°C) [Fan 2015]; 10.1 mM for 2-oxoglutarate (at pH 7.6 and 37°C) [Fan 2015]; 0.003 mM for 3-phospho-D-glycerate (in 50 mM MOPS buffer, pH 7.0, temperature not specified in the publication) [Xu 2015b]; 0.127 mM for 3-phospho-D-glycerate (in 200 mM KPO4 buffer, pH 7.0, temperature not specified in the publication) [Xu 2015b]; 0.05 mM for 3-phospho-D-glycerate (pH 8.0, 22°C) [Rohde 2018]; 0.15 mM for NAD+ (pH 8.0, 22°C) [Rohde 2018]; 0.0053 mM for NAD+ (pH 7.5, temperature not specified in the publication) [Unterlass 2017]; 0.0118 mM for Thionicotinamide (pH 7.5, temperature not specified in the publication) [Unterlass 2017]; 0.0393 mM for acetylpyridine (pH 7.5, temperature not specified in the publication) [Unterlass 2017]; 0.1477 mM for pyridinealdehyde adenine dinucleotide (pH 7.5, temperature not specified in the publication) [Unterlass 2017]; 0.187 mM for 3-phospho-D-glycerate (pH 7.5, temperature not specified in the publication) [Unterlass 2017]; 0.0304 mM for NAD+ (pH 8.5, temperature not specified in the publication) [Spillier 2020]; 0.294 mM for 3-phospho-D-glycerate (pH 8.5, temperature not specified in the publication) [Spillier 2020]
kcat in Homo sapiens: 0.075 s-1 for 3-phospho-D-glycerate (at pH 7.6 and 37°C) [Fan 2015]; 0.078 s-1 for 2-oxoglutarate (at pH 7.6 and 37°C) [Fan 2015]; 0.177 s-1 for oxaloacetate (at pH 7.6 and 37°C) [Fan 2015]; 41 s-1 for 3-phospho-D-glycerate (in 50 mM MOPS buffer, pH 7.0, temperature not specified in the publication) [Xu 2015b]; 311 s-1 for 3-phospho-D-glycerate (in 200 mM KPO4 buffer, pH 7.0, temperature not specified in the publication) [Xu 2015b]; 0.0035 s-1 for pyridinealdehyde adenine dinucleotide (pH 7.5, temperature not specified in the publication) [Unterlass 2017]; 0.005 s-1 for NAD+ (pH 7.5, temperature not specified in the publication) [Unterlass 2017]; 0.0075 s-1 for Thionicotinamide (pH 7.5, temperature not specified in the publication) [Unterlass 2017]; 0.017 s-1 for acetylpyridine (pH 7.5, temperature not specified in the publication) [Unterlass 2017]
kcat/KM in Homo sapiens: 2400 mM-1 s-1 for 3-phospho-D-glycerate (in 200 mM KPO4 buffer, pH 7.0, temperature not specified in the publication) [Xu 2015b]; 14000 mM-1 s-1 for 3-phospho-D-glycerate (in 50 mM MOPS buffer, pH 7.0, temperature not specified in the publication) [Xu 2015b]
Function in Homo sapiens: malfunction (mutations in the human PHGDH cause serine deficiency disorders characterized by severe neurological symptoms including congenital microcephaly and psychomotor retardation, growth retardation phenotypes seen in human patients suffering from SDD caused by PHGDH mutations, overview) [Furuya 2008]; physiological function (mutations in the human PHGDH cause serine deficiency disorders characterized by severe neurological symptoms including congenital microcephaly and psychomotor retardation) [Furuya 2008]; malfunction (3-PGDH deficiency is a rare recessive inborn error in the biosynthesis of the amino acid L-serine characterized clinically by congenital microcephaly, psychomotor retardation, and intractable seizures. The biochemical abnormalities associated with this disorder are low concentrations of L-serine, D-serine, and glycine in cerebrospinal fluid) [Tabatabaie 2009]; physiological function (3-PGDH deficiency is a rare recessive inborn error in the biosynthesis of the amino acid L-serine characterized clinically by congenital microcephaly, psychomotor retardation, and intractable seizures. The biochemical abnormalities associated with this disorder are low concentrations of L-serine, D-serine, and glycine in cerebrospinal fluid) [Tabatabaie 2009]; metabolism (the enzyme is required for the de novo biosynthesis of L-serine) [Du 2009]; drug target (since the enzyme controls flux through the sreine biosynthetic pathway it represents a putative target in oncology) [Rohde 2018]; metabolism (the enzyme catalyzes the first, rate-limiting step in the synthesis of serine from glucose) [Rohde 2018]; drug target (potential cancer therapy target) [Grant 2018]; malfunction (PGDH deficiency results in metabolic defects of the nervous system whose systems range from microcephaly at birth, seizures, and psychomotor retardation) [Grant 2018]; drug target (high expression of the enzyme (PHGDH) is dramatically related to tumor resistance to chemotherapies, and treatment with PHGDH inhibitor works synergistically with chemotherapy drugs and may be an effective approach to improve overall patient survival) [Zhao 2020]; metabolism (the first and only rate-limiting enzyme in the de novo serine biosynthetic pathway) [Zhao 2020]; physiological function (the enzyme promotes some tumors growth via non-metabolic way by upregulating target cancer-promoting genes) [Zhao 2020]; drug target (the enzyme is an attractive drug target in tumors that overexpress PHGDH or amplify the PHGDH gene) [Ravez 2017]
Function in Homo sapiens: metabolism (the enzyme catalyzes the first step in the de novo synthesis pathway of serine, a critical amino acid for protein and nucleic acid biosynthesis) [Unterlass 2017]; metabolism (the enzyme catalyzes the rate limiting step in serine biosynthesis pathway) [Spillier 2020]
Expression in Homo sapiens: down-regulated (HOXA10 is required for enzyme regulation in the endometrium, HOAX sense expression causes a 2.0fold downregulation of 3-PGDH in endometrial cells) [Du 2009]; up-regulated (HOXA10 is required for enzyme regulation in the endometrium, HOAX antisense expression, siRNA, causes a 4.4fold upregulation of 3-PGDH in endometrial cells) [Du 2009]; up-regulated (the enzyme is highly expressed in tumors as a result of amplification, transcription, or its degradation and stability alteration, which dysregulates the serine biosynthesis pathway via metabolic enzyme activity to nourish tumors. High expression of the enzyme is dramatically related to tumor resistance to chemotherapies) [Zhao 2020]
Source tissue in Homo sapiens: fibroblast (skin-derived) [Tabatabaie 2009]; endometrium (high expression levels in the proliferative phase) [Du 2009]; BT-20 cell [Fan 2015]; MDA-MB-468 cell [Fan 2015]; liver [Rohde 2018]

References:
[Jun 2008] Jun, d.o..Y.; Park, H.S.; Lee, J.Y.; Baek, J.Y.; Park, H.K.; Fukui, K.; Kim, Y.H. Positive regulation of promoter activity of human 3-phosphoglycerate dehydrogenase (PHGDH) gene is mediated by transcription factors Sp1 and NF-Y (2008), Gene, 414, 106-114.
[Furuya 2008] Furuya, S.; Yoshida, K.; Kawakami, Y.; Yang, J.H.; Sayano, T.; Azuma, N.; Tanaka, H.; Kuhara, S.; Hirabayashi, Y. Inactivation of the 3-phosphoglycerate dehydrogenase gene in mice: changes in gene expression and associated regulatory networks resulting from serine deficiency (2008), Funct. Integr. Genomics, 8, 235-249.
[Tabatabaie 2009] Tabatabaie, L.; de Koning, T.J.; Geboers, A.J.; van den Berg, I.E.; Berger, R.; Klomp, L.W. Novel mutations in 3-phosphoglycerate dehydrogenase (PHGDH) are distributed throughout the protein and result in altered enzyme kinetics (2009), Hum. Mutat., 30, 749-756.
[Du 2009] Du, H.; Vitiello, D.; Sarno, J.; Taylor, H. 3-Phosphoglycerate dehydrogenase (3-PGDH) expression is regulated by HOXA10 in murine endometrium and human endometrial cells (2009), Reproduction, 139, 237-245.
[Fan 2015] Fan, J.; Teng, X.; Liu, L.; Mattaini, K.R.; Looper, R.E.; Vander Heiden, M.G.; Rabinowitz, J.D. Human phosphoglycerate dehydrogenase produces the oncometabolite D-2-hydroxyglutarate (2015), ACS Chem. Biol., 10, 510-516.
[Xu 2015b] Xu, X.L.; Chen, S.; Salinas, N.D.; Tolia, N.H.; Grant, G.A. Comparison of type 1 D-3-phosphoglycerate dehydrogenases reveals unique regulation in pathogenic Mycobacteria (2015), Arch. Biochem. Biophys., 570, 32-39.
[Rohde 2018] Rohde, J.M.; Brimacombe, K.R.; Liu, L.; Pacold, M.E.; Yasgar, A.; Cheff, D.M.; Lee, T.D.; Rai, G.; Baljinnyam, B.; Li, Z.; Simeonov, A.; Hall, M.D.; Shen, M.; Sabatini, D.M.; Boxer, M.B. Discovery and optimization of piperazine-1-thiourea-based human phosphoglycerate dehydrogenase inhibitors (2018), Bioorg. Med. Chem., 26, 1727-1739 .
[Grant 2018] Grant, G.A. D-3-Phosphoglycerate dehydrogenase (2018), Front. Mol. Biosci., 5, 110 .
[Zhao 2020] Zhao, X.; Fu, J.; Du, J.; Xu, W. The role of D-3-phosphoglycerate dehydrogenase in Cancer (2020), Int. J. Biol. Sci., 16, 1495-1506 .
[Ravez 2017] Ravez, S.; Corbet, C.; Spillier, Q.; Dutu, A.; Robin, A.D.; Mullarky, E.; Cantley, L.C.; Feron, O.; Frederick, R. alpha-Ketothioamide derivatives a promising tool to interrogate phosphoglycerate dehydrogenase (PHGDH) (2017), J. Med. Chem., 60, 1591-1597 .
[Unterlass 2017] Unterlass, J.E.; Wood, R.J.; Basle, A.; Tucker, J.; Cano, C.; Noble, M.M.E.; Curtin, N.J. Structural insights into the enzymatic activity and potential substrate promiscuity of human 3-phosphoglycerate dehydrogenase (PHGDH) (2017), Oncotarget, 8, 104478-104491 .
[Spillier 2020] Spillier, Q.; Ravez, S.; Unterlass, J.; Corbet, C.; Degavre, C.; Feron, O.; Frederick, R. Structure-activity relationships (SARs) of alpha-ketothioamides as inhibitors of phosphoglycerate dehydrogenase (PHGDH) (2020), Pharmaceuticals, 13, 20 .